Reaction: dTDP-3-amino-2,3,6-trideoxy-4-keto-D-glucose + S-Adenosyl-L-methionine <=> dTDP-3-amino-2,3,6-trideoxy-C-methyl-D-erythro-hexopyranos-4-ulose + S-Adenosyl-L-homocysteine
KEGG reaction R06627

Equation
dTDP-3-amino-2,3,6-trideoxy-4-keto-D-glucose + S-Adenosyl-L-methionine <=> dTDP-3-amino-2,3,6-trideoxy-C-methyl-D-erythro-hexopyranos-4-ulose + S-Adenosyl-L-homocysteine

Compounds
- S-Adenosyl-L-methionine (C00019, C15H22N6O5S)
- S-Adenosyl-L-homocysteine (C00021, C14H20N6O5S)
- dTDP-3-amino-2,3,6-trideoxy-4-keto-D-glucose (C12318, C16H25N3O13P2)
- dTDP-3-amino-2,3,6-trideoxy-C-methyl-D-erythro-hexopyranos-4-ulose (C12319, C17H27N3O13P2)

Substrate-product pairs
- S-Adenosyl-L-methionine / S-Adenosyl-L-homocysteine (RC00003)
- dTDP-3-amino-2,3,6-trideoxy-4-keto-D-glucose / dTDP-3-amino-2,3,6-trideoxy-C-methyl-D-erythro-hexopyranos-4-ulose (RC01654)

Pathways
- Biosynthesis of vancomycin group antibiotics (map01055)
- Metabolic pathways (map01100)
- Biosynthesis of secondary metabolites (map01110)
- Biosynthesis of nucleotide sugars (map01250)

Orthologs
- methylation protein EvaC (evaC, K16437)

Comment
- C-methyl transferase,EvaC
